POL3 (SGD:S000002260)
GO-CAM causal activity model. Organism: Saccharomyces cerevisiae S288C.

Annotated activities:
- POL3 has 3'-5'-DNA exonuclease activity [mutant phenotype: PMID 1648480]
- POL3 has DNA-directed DNA polymerase activity [mutant phenotype: PMID 1678279]
- POL3 acts in DNA-templated DNA replication maintenance of fidelity [genetic interaction: PMID 15601866]
- POL3 acts in RNA-templated DNA biosynthetic process [direct assay: PMID 17429354]
- POL3 acts in DNA replication, removal of RNA primer [direct assay: PMID 16837458]
- POL3 acts in DNA replication [mutant phenotype: PMID 1678279]
- POL3 acts in DNA replication proofreading [mutant phenotype: PMID 32123096]
- POL3 has zinc ion binding [automatically integrated combinatorial: PMID 30358795]
Other statements:
- POL3 (located in replication fork) [direct assay: PMID 15773893]
- POL3 (part of delta DNA polymerase complex) [author statement supported by traceable reference: PMID 9745046]